Ligand: MLN-8054
Type: synthetic organic

Targets:
aurora kinase A [AURKA] (inhibitor, inhibition; pIC50 8.4-9.0; human; PMID 17360485, 19402633)
aurora kinase A [AURKA] (inhibitor, inhibition; pKd 8.2; human; PMID 22037378)
aurora kinase B [AURKB] (inhibitor, inhibition; pIC50 8.0; human; PMID 19402633)